Carbamazepine
Pimephales promelas, Comparative Toxicogenomics Database, MeSH D002220

Interactions in context:
- [Fluoxetine co-treated with Venlafaxine Hydrochloride co-treated with Carbamazepine] results in increased expression of EFNA1 mRNA (PMID 22701549)
- [Fluoxetine co-treated with Venlafaxine Hydrochloride co-treated with Carbamazepine] results in increased expression of EFNA2 mRNA (PMID 22701549)
- [Fluoxetine co-treated with Venlafaxine Hydrochloride co-treated with Carbamazepine] results in increased expression of EFNA3 mRNA (PMID 22701549)
- [Fluoxetine co-treated with Venlafaxine Hydrochloride co-treated with Carbamazepine] results in increased expression of EFNA5 mRNA (PMID 22701549)
- [Fluoxetine co-treated with Venlafaxine Hydrochloride co-treated with Carbamazepine] results in increased expression of EFNB1 mRNA (PMID 22701549)
- [Fluoxetine co-treated with Venlafaxine Hydrochloride co-treated with Carbamazepine] results in increased expression of EFNB3 mRNA (PMID 22701549)
- [Fluoxetine co-treated with Venlafaxine Hydrochloride co-treated with Carbamazepine] results in decreased expression of HTR1A mRNA (PMID 22701549)
- [Fluoxetine co-treated with Venlafaxine Hydrochloride co-treated with Carbamazepine] results in decreased expression of HTR1B mRNA (PMID 22701549)
- [Fluoxetine co-treated with Venlafaxine Hydrochloride co-treated with Carbamazepine] results in decreased expression of HTR2C mRNA (PMID 22701549)
- [Fluoxetine co-treated with Venlafaxine Hydrochloride co-treated with Carbamazepine] results in decreased expression of HTR4 mRNA (PMID 22701549)
- [Fluoxetine co-treated with Venlafaxine Hydrochloride co-treated with Carbamazepine] results in decreased expression of HTR7 mRNA (PMID 22701549)
- [Fluoxetine co-treated with Venlafaxine Hydrochloride co-treated with Carbamazepine] results in decreased expression of PLXNA3 mRNA (PMID 22701549)
- [Fluoxetine co-treated with Venlafaxine Hydrochloride co-treated with Carbamazepine] results in decreased expression of PLXNB1 mRNA (PMID 22701549)
- [Fluoxetine co-treated with Venlafaxine Hydrochloride co-treated with Carbamazepine] results in decreased expression of PLXND1 mRNA (PMID 22701549)
- [Fluoxetine co-treated with Venlafaxine Hydrochloride co-treated with Carbamazepine] results in decreased expression of ROBO2 mRNA (PMID 22701549)
- [Fluoxetine co-treated with Venlafaxine Hydrochloride co-treated with Carbamazepine] results in decreased expression of SLC6A4 mRNA (PMID 22701549)
